# Proliferation
Type: phenotype
Organism: Homo sapiens
Identifier: SIGNOR-PH4

Curated causal relations that act on it:
AKT (protein family: AKT1, AKT2, AKT3) up-regulates Proliferation (phenotype) (indirect).
  Evidence (PMID 24743741; Homo sapiens): Activation of PDGFRα stimulates proliferation of PDGFRα(+) cells through PI3K-Akt and MEK2-MAPK signaling pathways, and aberrant accumulation of PDGFRα(+) cells was conspicuous in muscles of patients with both genetic and non-genetic muscle diseases.
  Evidence (PMID 16982699; Mus musculus): Protein kinase B (PKB/Akt) is an important modulator of insulin signaling, cell proliferation, and survival. Using small interfering RNA duplexes in nontransformed mammalian cells, we show that only Akt1 is essential for cell proliferation

AKT1 (RAC-alpha serine/threonine-protein kinase) up-regulates Proliferation (phenotype) (indirect).
  Evidence (PMID 24743741; Homo sapiens): Activation of PDGFRα stimulates proliferation of PDGFRα(+) cells through PI3K-Akt and MEK2-MAPK signaling pathways, and aberrant accumulation of PDGFRα(+) cells was conspicuous in muscles of patients with both genetic and non-genetic muscle diseases.

ANO6 (Anoctamin-6) up-regulates Proliferation (phenotype) (indirect).
  Evidence (PMID 24663380; Mus musculus): Using a shRNA KD approach, we show that Ano6-KD C2C12 myoblasts exhibit reduced proliferation capacity. Our data demonstrate that Ano6 is required to maintain the proliferative status of myoblasts.

AP1 (complex: FOS, JUN) up-regulates Proliferation (phenotype) (indirect).
  Evidence (PMID 9878062; Homo sapiens): AP‐1 proteins, including c‐Fos and c‐Jun, are prominent nuclear targets of growth factor induced signaling, making AP‐1 a candidate nuclear effector of growth factor induced proliferation.

AR (Androgen receptor) up-regulates Proliferation (phenotype) (indirect).
  Evidence (PMID 15861399; Homo sapiens): AR homodimers recruit a panoply of factors including coactivators and mediator proteins whose enzymatic activities promote chromatin remodeling and transcriptional regulation of target genes leading to cell differentiation, survival, and proliferation

ATF2 (Cyclic AMP-dependent transcription factor ATF-2) up-regulates Proliferation (phenotype) (indirect).
  Evidence (PMID 22685333): ATF2 contributes to global transcription and the DNA damage response, in addition to specific transcriptional activities that are related to cell development, proliferation and death.

ATP13A1 (Endoplasmic reticulum transmembrane helix translocase) up-regulates Proliferation (phenotype) (indirect).
  Evidence (PMID 29650961; Homo sapiens, endothelial progenitor cell; doi.org/10.1101/185272): Loss of ATP13A3 led to marked inhibition of serum-stimulated proliferation of BOECs, and increased apoptosis in serum-deprived conditions

CCNA1 (Cyclin-A1) up-regulates Proliferation (phenotype) (indirect).
  Evidence (PMID 15829981; Homo sapiens, ML-1 cell): SiRNA mediated silencing of cyclin A1 in highly cyclin A1 expressing ML1 leukemic cells significantly slowed S phase entry, decreased proliferation and inhibited colony formation.

CCND1 (G1/S-specific cyclin-D1) up-regulates Proliferation (phenotype) (indirect).
  Evidence (PMID 11731443; Homo sapiens, hepatocyte): Cyclin D1 regulates mitogen-dependent progression through G1 phase in cultured cells, and its overexpression in malignant cells is thought to contribute to autonomous proliferation in vivo.
  Evidence (PMID 18177723; Homo sapiens): Cyclin D1 is necessary for proliferation of different cell types, including myogenic cells.

CREB1 (Cyclic AMP-responsive element-binding protein 1) up-regulates Proliferation (phenotype) (indirect).
  Evidence (PMID 20660310; Mus musculus, lung): Beta-catenin/CBP-driven transcription is critical for maintenance of an undifferentiated/proliferative state

CTNNB1 (Catenin beta-1) up-regulates Proliferation (phenotype) (indirect).
  Evidence (PMID 23645839; Homo sapiens): For example, prostaglandin E2 (PGE2), 1 of the major metabolites downstream of both COX-1 and COX-2, has been shown to activate β-catenin–dependent signaling in hematopoietic stem cells (HSCs) and promote HSC expansion
  Evidence (PMID 18697834; Homo sapiens): we showed that β-catenin, a key component of the canonical Wnt-signalling cascade, is present in quiescent satellite cells in the inactive form, but subsequently becomes activated following satellite-cell activation. This observation suggests that the proliferation initiated by the Wnt-signalling cascade does not have to rely on transcription of β-catenin, but rather on activation of this protein, which is already present within the quiescent satellite cells.

CyclinE/CDK2 (complex: CCNE2, CDK2) up-regulates Proliferation (phenotype) (indirect).
  Evidence (PMID 21524151; Homo sapiens): In its hypophosphorylated state, pRb binds transcription factors of the E2F family which are required for cell cycle progression. As the level of CyclinD/Cdk4/6 complexes increases, pRb becomes phosphorylated and progression through G1 occurs. At a critical level of phosphorylation, E2F is released from pRb. This activates the transcription of CyclinE which complexes with Cdk2 to fully release pRb repression by further phosphorylation, establishing a positive feedback loop. E2F further promotes the transcription of S-phase genes. Thus, CyclinD/Cdk4/6 and CyclinE/Cdk2 together regulate S-phase entry via phosphorylating pRb, which controls pRb binding to E2F

DNAH10 (Dynein axonemal heavy chain 10) up-regulates Proliferation (phenotype) (indirect).
  Evidence (PMID 31836722; Homo sapiens, keratinocyte): Epidermal expression of axonemal dynein heavy chain 10 (DNAH10) was increased 20-fold in samples having had regenerating dermis vs control. Our results associate DNAH10 expression with cell proliferation and inflammation as well as with the epidermal memory resulting from the previous regenerative signals of dermis.

ERK1/2 (protein family: MAPK3, MAPK1) up-regulates Proliferation (phenotype) (indirect).
  Evidence (PMID 11602185; Homo sapiens, monocyte, skeletal muscle): The GM-CSF promoted cell survival and proliferation correlated with MEK-1 dependent ERK1/2, Elk-1 and CREB phosphorylation and Egr-1, c-Fos expression as well as with increased STAT-5, AP-1, c-Myb and NF-kappaB DNA-binding.
  Evidence (PMID 24743741; Homo sapiens): Activation of PDGFRα stimulates proliferation of PDGFRα(+) cells through PI3K-Akt and MEK2-MAPK signaling pathways, and aberrant accumulation of PDGFRα(+) cells was conspicuous in muscles of patients with both genetic and non-genetic muscle diseases.
  Evidence (PMID 20219869; Mus musculus): Furthermore, stimulation of myoblasts with CCL2, CCL3, or CCL4 was sufficient to induce phosphorylation and activation of ERK1/2. This outcome may be functionally important because ERK1/2 activation is a component of the pathway through which many mitogenic growth factors can stimulate cell proliferation.
  Evidence (PMID 19819937; Homo sapiens): In addition to the JAK2–STAT5 pathway, the Ras GTPase–extracellular signal-regulated kinase (Ras–ERK) pathway has also been implicated in signaling of IL-5 and is important for IL-5-dependent cell survival, proliferation and differentiation of eosinophils.
  Evidence (PMID 20219869; Homo sapiens, skeletal muscle): ERK1/2 activation is a component of the pathway through which many mitogenic growth factors can stimulate cell proliferation

GREB1 (Protein GREB1) up-regulates Proliferation (phenotype) (indirect).
  Evidence (PMID 30154312; Homo sapiens): GREB1 is an early estrogen-responsive gene, and its expression is correlated with estrogen levels in breast cancer patients. Additionally, GREB1 responds to androgen in prostate cancer cells, and can stimulate the proliferation of breast, ovarian, and prostate cancer cells.

GSTA1 (Glutathione S-transferase A1) up-regulates Proliferation (phenotype) (indirect).
  Evidence (PMID 29928434; Homo sapiens, A-549 cell): Accordingly, downregulation of GSTA1 suppressed tumor growth. In conclusion, GSTA1 plays an important role in regulation of cell proliferation and cell apoptosis in A549 cell line.

HHEX (Hematopoietically-expressed homeobox protein HHEX) up-regulates the activity of Proliferation (phenotype) (indirect).
  Evidence (PMID 26728554; Mus musculus, blood): Hhex is a potential therapeutic target that is specifically required for AML stem cells to repress tumor suppressor pathways and enable continued self-renewal.

HMOX1 (Heme oxygenase 1) up-regulates Proliferation (phenotype) (indirect).
  Evidence (PMID 17148680; Homo sapiens, melanoma cell): Here we investigated the effects of HO-1 overexpression in murine and human melanoma cells. The most important findings of our study are that 1) overexpression of HO-1 augments the proliferation [.]

IL4R (Interleukin-4 receptor subunit alpha) up-regulates the activity of Proliferation (phenotype) (indirect).
  Evidence (PMID 23582327; Mus musculus): Activation of IL-4/IL-13 signaling promotes proliferation of FAPs to support myogenesis while inhibiting their differentiation into adipocytes

JAK1/STAT1/STAT3 (complex: JAK1, STAT1/STAT3) up-regulates Proliferation (phenotype) (indirect).
  Evidence (PMID 30029643; Homo sapiens): In summary, our results indicate IL-15 can stimulate the proliferation of FAPs through Jak-STAT pathway.

JUN (Transcription factor Jun) up-regulates Proliferation (phenotype) (indirect).
  Evidence (PMID 9878062; Homo sapiens): Functional data suggest that c-Jun is not merely a target for activation by many of the extracellular stimuli, but that it plays a role in mediating the cellular response. In the case of growth control, three lines of evidence suggest that the transcription factor AP-1, which is composed of Fos–Jun and Jun–Jun dimers, mediates cell proliferation in response to external growth signals in the form of peptide growth factors.

KIFC1 (Kinesin-like protein KIFC1) up-regulates Proliferation (phenotype) (indirect).
  Evidence (PMID 33361741; Homo sapiens): Kinesin Family Member C1 (KIFC1) Regulated by Centrosome Protein E (CENPE) Promotes Proliferation, Migration, and Epithelial-Mesenchymal Transition of Ovarian Cancer

LEF1 (Lymphoid enhancer-binding factor 1) up-regulates Proliferation (phenotype) (indirect).
  Evidence (PMID 17081971; Homo sapiens): The interaction of beta-catenin with the N terminus of tcf/lef transiently converts it into an activator, translating the Wnt signal into the transient transcription of Tcf target genes. The Wnt pathway has distinct transcriptional outputs, which are determined by the identity of the responding cell, and range from cell proliferation and survival to the terminal differentiation of postmitotic cells.

MAPK14 (Mitogen-activated protein kinase 14) up-regulates Proliferation (phenotype) (indirect).
  Evidence (PMID 15824134; Homo sapiens, skeletal muscle): Inhibition of p38 / MAPKs (a) promotes exit from the cell cycle, (b) prevents differentiation, and (c) insulates the cell from most external stimuli allowing the satellite cell to maintain a quiescent state. Activation of satellite cells and p38 / MAPKs occurs concomitantly, providing further support that these MAPKs function as a molecular switch for satellite cell activation

MAT2B (Methionine adenosyltransferase 2 subunit beta) up-regulates Proliferation (phenotype) (indirect).
  Evidence (PMID 30942439; Homo sapiens, U2-OS cell): MAT2B Promotes Proliferation and Inhibits Apoptosis in Osteosarcoma by Targeting Epidermal Growth Factor Receptor and Proliferating Cell Nuclear Antigen
  Evidence (PMID 23325603; Homo sapiens, Hep-G2 cell): MAT2B and GIT1 regulate cell growth and increase ERK activity.GIT1 and MAT2B (V1 and V2) require one another to regulate growth and activate ERK

MEIS1 (Homeobox protein Meis1) up-regulates Proliferation (phenotype) (indirect).
  Evidence (PMID 19109563; Homo sapiens, leukemia cell): These results show that MEIS1 expression is important for MLL-rearranged leukemias and suggest that MEIS1 promotes cell-cycle entry.Flow cytometric analysis of PI-stained nuclei showed that Meis1 knockdown led to a cell-cycle arrest in the G0/G1 phase.

MEN1 (Menin) up-regulates Proliferation (phenotype) (indirect).
  Evidence (PMID 16415155; Mus musculus): We also found that menin is important for the proliferation of MLL oncoprotein-transformed myeloid cells, pointing to a paradoxically oncogenic role for the tumor suppressor menin in proliferation of transformed myeloid cells.

MET (Hepatocyte growth factor receptor) up-regulates Proliferation (phenotype) (indirect).
  Evidence (PMID 33905375; Homo sapiens, pancreatic cancer cell line): ICAF mediator Hgf promotes PDAC and CRC metastatic tumor growth. Hgf promotes tumor cell proliferation through Met receptor.

MLL-AF4 (fusion protein) up-regulates Proliferation (phenotype) (indirect).
  Evidence (PMID 21389315; Homo sapiens): Consequently, cell cycle and apoptosis analyses suggest that MLL-AF4 conveys a selective proliferation coupled to a survival advantage, which correlates with changes in the expression of genes involved in apoptosis, sensing DNA damage and DNA repair.

MLLT11 (Protein AF1q) up-regulates Proliferation (phenotype) (indirect).
  Evidence (PMID 26079538; Homo sapiens, MCF-10A cell, mammary epithelial cell line, MDA-MB-231 cell): In addition, enhanced AF1q expression promotes breast cancer cell proliferation, migration, mammosphere formation, and chemo-resistance.

MN1 (Transcriptional activator MN1) up-regulates Proliferation (phenotype) (indirect).
  Evidence (PMID 17494859; Mus musculus): MN1 is a unique oncogene in hematopoiesis that both promotes proliferation/self-renewal and blocks differentiation, and may become useful as a predictive marker in AML treatment.

MTOR (Serine/threonine-protein kinase mTOR) up-regulates Proliferation (phenotype) (indirect).
  Evidence (PMID 15829723; Homo sapiens, skeletal muscle): Phosphorylation of mTOR by Akt leads to mTOR activation (40, 52) and the subsequent activation of p70S6K (47). This latter event has great potential importance for the promotion of muscle growth by the IGF-I/Akt/mTOR pathway, because p70S6k is a potent stimulator of protein synthesis that can be activated by increases in muscle contraction
  Evidence (PMID 20508131; Homo sapiens, HEK-293 cell): The mammalian target of rapamycin complex 1 (mTORC1) integrates mitogen and nutrient signals to control cell proliferation and cell size.

MYC (Myc proto-oncogene protein) up-regulates Proliferation (phenotype) (indirect).
  Evidence (PMID 7882978; Mus musculus, lens fiber): These observations indicate that continued late-stage expression of L-myc affected differentiation processes directly, rather than indirectly through deregulated growth control, whereas constitutive c-myc expression inhibited proliferative arrest, but did not appear to disturb differentiation.
  Evidence (PMID 21408055; Homo sapiens, skeletal muscle): We have demonstrated that following muscle damage, phosphorylated STAT3 (p-STAT3) in SCs increases early (within one hour), inducing downstream target genes (i.e. GP130 and SOCS3), which further regulate the increase in STAT3 production and response (as induced via IL-6), leading to increased cMyc expression, which drives cell proliferation
  Evidence (PMID 9552384; Homo sapiens): C-myc has emerged as one of the central regulators of mammalian cell proliferation.

MYCL (Protein L-Myc) up-regulates Proliferation (phenotype) (indirect).
  Evidence (PMID 27546534; Homo sapiens, neural stem cell line): Our findings demonstrate that stable expression of the L-MYC gene in NSC008 cells promotes their survival and proliferation while preserving their migration and differentiation properties in vitro and in vivo.

MYF5 (Myogenic factor 5) up-regulates the activity of Proliferation (phenotype) (indirect).
  Evidence (PMID 17495111; skeletal muscle): In summary, the absence of Myf5 clearly reduced the initial expansion of satellite cell-derived transient amplifying cells and resulted in a shift of the ratio of satellite cell subpopulations but did not affect the specification and generation of specific subpopulations of satellite cell-derived cells such as reserve cells, amplifying cells, and differentiating mature myogenic cells.

NFE2L2 (Nuclear factor erythroid 2-related factor 2) up-regulates Proliferation (phenotype) (indirect).
  Evidence (PMID 26194347; Homo sapiens, Hep-G2 cell): Nrf2 was up-regulated in HCC, and expression of Nrf2 was correlated with tumor differentiation, metastasis, and tumor size. Further studies demonstrated that inhibition of Nrf2 expression inhibited proliferation by inducing apoptosis and repressed invasion, and up-regulation of Nrf2 expression resulted in opposite phenotypes.

NOTCH (protein family: NOTCH1, NOTCH2, NOTCH4, NOTCH3) up-regulates Proliferation (phenotype) (indirect).
  Evidence (PMID 12361602; skeletal muscle): Taken together, these results show that Notch-1 activity promotes myogenic cell proliferation and that attenuation of Notch-1 activity by its antagonist Numb causes cells to exit from the cell cycle, express MRFs, and undergo myogenic differentiation.

NQO1 (NAD(P)H dehydrogenase [quinone] 1) up-regulates Proliferation (phenotype) (indirect).
  Evidence (PMID 28599455; Homo sapiens, KKU-100 cell): The results demonstrated that NQO1 siRNA-mediated knockdown effectively impaired colony formation capacity, induced cell cycle arrest at the G1 phase and suppressed migration of KKU-100 cells.
  Evidence (PMID 20226854; Homo sapiens, melanoma cell line): More importantly, our results also indicate that NF-kappaB p50 correlates with the expression of NQO1 and mediates its role in the proliferation of melanoma cells.

NfKb-p65/p50 (complex: NFKB1, RELA) up-regulates Proliferation (phenotype) (indirect).
  Evidence (PMID 22021368; Homo sapiens): In normal hematopoiesis, AML1 suppresses NF-κB signaling and thus may contribute to inhibition of excessive proliferation of hematopoietic cells.
  Evidence (PMID 11359934; Homo sapiens): The nuclear factor-kappaB (NF-kappaB) family of transcription factors has been shown to regulate proliferation in several cell types.

P-TEFb (complex: CCNT1, CDK9) up-regulates Proliferation (phenotype) (indirect).
  Evidence (PMID 19516275; Homo sapiens, acute myeloid leukemia cell): Hexamethylene bis-acetamide inducible protein 1 (HEXIM1) inhibits the positive transcription elongation factor b (P-TEFb), which is a key RNA polymerase II (Pol II) transcriptional regulator. In transfected cells, mutated NPM1 associated with, and sequestered, HEXIM1 in cytoplasm, resulting in higher transcription of RNA pol II target genes, among which were some positive regulators of cell-cycle progression such as cyclin D1 and anti-apoptotic proteins such as Mcl-1

PES1 (Pescadillo homolog) up-regulates Proliferation (phenotype) (indirect).
  Evidence (PMID 15169904; Mus musculus, 32D cell): Pescadillo (PES1) and the upstream binding factor (UBF1) play a role in ribosome biogenesis, which regulates cell size, an important component of cell proliferation. We have investigated the effects of PES1 and UBF1 on the growth and differentiation of cell lines derived from 32D cells, an interleukin-3 (IL-3)-dependent murine myeloid cell line. Parental 32D cells and 32D IGF-IR cells (expressing increased levels of the type 1 insulin-like growth factor I [IGF-I] receptor [IGF-IR]) do not express insulin receptor substrate 1 (IRS-1) or IRS-2. 32D IGF-IR cells differentiate when the cells are shifted from IL-3 to IGF-I. Ectopic expression of IRS-1 inhibits differentiation and transforms 32D IGF-IR cells into a tumor-forming cell line. We found that PES1 and UBF1 increased cell size and/or altered the cell cycle distribution of 32D-derived cells but failed to make them IL-3 independent. PES1 and UBF1 also failed to inhibit the differentiation program initiated by the activation of the IGF-IR, which is blocked by IRS-1. 32D IGF-IR cells expressing PES1 or UBF1 differentiate into granulocytes like their parental cells. In contrast, PES1 and UBF1 can transform mouse embryo fibroblasts that have high levels of endogenous IRS-1 and are not prone to differentiation. Our results provide a model for one of the theories of myeloid leukemia, in which both a stimulus of proliferation and a block of differentiation are required for leukemia development.

PI3K (complex: PIK3R1, PIK3CA) up-regulates Proliferation (phenotype) (indirect).
  Evidence (PMID 19436055; Homo sapiens, monocyte, skeletal muscle): Low pM concentrations of GM-CSF mediate βc Ser585 phosphorylation, leading to 14-3-3 binding, PI-3 kinase activation, and hemopoietic cell survival, whereas at concentrations of 10 pM or more, GM-CSF mediates βc Tyr577 phosphorylation, Shc recruitment, and PI-3 kinase activation, thereby promoting both survival and proliferation.

PML-RARalpha (fusion protein) up-regulates Proliferation (phenotype) (indirect).
  Evidence (PMID 8394219; Homo sapiens, U-937 cell): We expressed the PML-RARa protein in U937 myeloid precursor cells and showed that they lost the capacity to differentiate under the action of different stimuli (vitamin Ds and transforming growth factor pl), acquired enhanced sensitivity to retinoic acid, and exhibited a higher growth rate consequent to diminished apoptotic cell death.

PRKCA (Protein kinase C alpha type) up-regulates Proliferation (phenotype) (indirect).
  Evidence (PMID 15730925; Homo sapiens, Hep-G2 cell): PKC-alpha asODN (antisense oligonucleotides) could inhibit the growth and proliferation of HepG2 and induce its apoptosis by blocking the cell signal transduction related to PKC-alpha in vitro, and may be potentially used in the prevention and management of recurrent and metastatic HCC.

RAC1 (Ras-related C3 botulinum toxin substrate 1) up-regulates the activity of Proliferation (phenotype) (indirect).
  Evidence (PMID 23290138): This result strongly supports the assertion that Wnt7a and FN stimulate PCP signaling to drive the symmetric expansion of satellite stem cells during regenerative myogenesis.

RAC1 (Ras-related C3 botulinum toxin substrate 1) up-regulates Proliferation (phenotype) (indirect).
  Evidence (PMID 22549160; Homo sapiens, NCI-H1703 cell, A-549 cell): The small GTPase Rac1 regulates many cellular processes, including cytoskeletal reorganization, cell migration, proliferation, and survival. We found that silencing of Rac1 expression decreases NSCLC migration and proliferation [.]

SF3B1 (Splicing factor 3B subunit 1) up-regulates Proliferation (phenotype) (indirect).
  Evidence (PMID 25428262; Homo sapiens): We have shown that SF3B1 knockdown in four myeloid cell lines resulted in inhibition of cell growth and disruption of the cell cycle.Taken together, these data show that SF3B1 knockdown results in inhibition of cell growth, induction of cell cycle arrest and impairment of erythroid differentiation in myeloid cell lines.

SND1 (Staphylococcal nuclease domain-containing protein 1) up-regulates Proliferation (phenotype) (indirect).
  Evidence (PMID 30365124; Homo sapiens): SND1 upregulation is a common phenomenon in different human malignant tissues. We found that SND1 overexpression significantly promoted cell proliferation and tumor growth in vitro and in vivo.

SOX4 (Transcription factor SOX-4) up-regulates Proliferation (phenotype) (indirect).
  Evidence (PMID 24183681; Homo sapiens, acute myeloid leukemia cell): These data demonstrate an HSC cell intrinsic role for Sox4 on proliferation induced by loss of C/EBPα.

STAT3 (Signal transducer and activator of transcription 3) up-regulates Proliferation (phenotype) (indirect).
  Evidence (PMID 25194572; Homo sapiens, satellite cell): STAT3 signaling controls satellite cell expansion and skeletal muscle repair
  Evidence (PMID 30029643; Homo sapiens, mesenchymal stem cell, skeletal muscle): In summary, our results indicate IL-15 can stimulate the proliferation of FAPs through Jak-STAT pathway.
  Evidence (PMID 18177723; Homo sapiens, satellite cell): Altogether, these data demonstrate that IL-6 loss results in deficient STAT3 signaling in activated satellite cells, leading to their reduced proliferation and myogenic progression, and highlight the major role played by the IL-6/STAT3 axis in controlling these processes during compensatory hypertrophy.

STAT5A (Signal transducer and activator of transcription 5A) up-regulates Proliferation (phenotype) (indirect).
  Evidence (PMID 20535135; Homo sapiens, mast cell): Specifically, SCF-induced activation of JAK2 in human mast cells has been shown to activate STAT5 and STAT6. STAT5 contributes to mast cell homeostasis, by mediating proliferation, survival, and mediator release.
  Evidence (PMID 15353555; Homo sapiens, culture condition:CD34+ cell): Here we report that a persistent activation of STAT5A in human CD34+ cells results in enhanced self-renewal. STAT5A drives the expression of a number of proto-oncogenes and cytokines in human CD34+ cells, as well as a number of erythroid-specific genes, favoring erythroid over myeloid differentiation and providing a long-term proliferative advantage for erythroid progenitors.
  Evidence (PMID 10072077; Homo sapiens): Here, we demonstrate that, while lymphoid development is normal, Stat5a/b mutant peripheral T cells are profoundly deficient in proliferation and fail to undergo cell cycle progression or to express genes controlling cell cycle progression

TBCK (TBC domain-containing protein kinase-like protein) up-regulates Proliferation (phenotype) (indirect).
  Evidence (PMID 23977024; Homo sapiens): Depletion of TBCK significantly inhibits cell proliferation, reduces cell size, and disrupts the organization of actin, but not microtubule.

TBX2 (T-box transcription factor TBX2) up-regulates Proliferation (phenotype) (indirect).
  Evidence (PMID 24470334; Homo sapiens): TBX2 blocks myogenesis and promotes proliferation in rhabdomyosarcoma cells

TUBB1 (Tubulin beta-1 chain) up-regulates Proliferation (phenotype) (indirect).
  Evidence (PMID 17118269; Rattus norvegicus): However, evidence suggests that the detyrosination/tyrosination cycle of alpha-tubulin may be linked in some cell types to cell division and proliferationNF-Y

UBTF (Nucleolar transcription factor 1) up-regulates Proliferation (phenotype) (indirect).
  Evidence (PMID 15169904; Mus musculus, 32D cell): Pescadillo (PES1) and the upstream binding factor (UBF1) play a role in ribosome biogenesis, which regulates cell size, an important component of cell proliferation. We have investigated the effects of PES1 and UBF1 on the growth and differentiation of cell lines derived from 32D cells, an interleukin-3 (IL-3)-dependent murine myeloid cell line. Parental 32D cells and 32D IGF-IR cells (expressing increased levels of the type 1 insulin-like growth factor I [IGF-I] receptor [IGF-IR]) do not express insulin receptor substrate 1 (IRS-1) or IRS-2. 32D IGF-IR cells differentiate when the cells are shifted from IL-3 to IGF-I. Ectopic expression of IRS-1 inhibits differentiation and transforms 32D IGF-IR cells into a tumor-forming cell line. We found that PES1 and UBF1 increased cell size and/or altered the cell cycle distribution of 32D-derived cells but failed to make them IL-3 independent. PES1 and UBF1 also failed to inhibit the differentiation program initiated by the activation of the IGF-IR, which is blocked by IRS-1. 32D IGF-IR cells expressing PES1 or UBF1 differentiate into granulocytes like their parental cells. In contrast, PES1 and UBF1 can transform mouse embryo fibroblasts that have high levels of endogenous IRS-1 and are not prone to differentiation. Our results provide a model for one of the theories of myeloid leukemia, in which both a stimulus of proliferation and a block of differentiation are required for leukemia development.

WWTR1 (WW domain-containing transcription regulator protein 1) up-regulates Proliferation (phenotype) (indirect).
  Evidence (PMID 23075495; Homo sapiens): Yap and taz are two main downstream effectors of the hippo pathway, and they function as transcription co-activators to promote cell proliferation and inhibit apoptosis.

YAP/TAZ (protein family) up-regulates Proliferation (phenotype) (indirect).
  Evidence (PMID 23075495; Homo sapiens): YAP and TAZ are two main downstream effectors of the Hippo pathway, and they function as transcription co-activators to promote cell proliferation and inhibit apoptosis.

YAP1 (Transcriptional coactivator YAP1) up-regulates Proliferation (phenotype) (indirect).
  Evidence (PMID 23075495; Homo sapiens): Yap and taz are two main downstream effectors of the hippo pathway, and they function as transcription co-activators to promote cell proliferation and inhibit apoptosis.

hsa-miR-100-3p (microRNA) up-regulates Proliferation (phenotype).
  Evidence (PMID 26130569; Homo sapiens, SK-BR-3 cell): The results showed that MTMR3-siRNA could reduce the apoptosis caused by inhibiting miR-100, as indicated by a reduction of the pro-apoptotic proteins Bax and Bcl-2, suggesting that targeting of MTMR3 by miR-100 directly contributed to SK-BR-3 cell proliferation.

mTORC1 (complex: MTOR, RPTOR, DEPTOR, AKT1S1, MLST8) up-regulates Proliferation (phenotype) (indirect).
  Evidence (PMID 15829723; Homo sapiens, skeletal muscle): Phosphorylation of mTOR by Akt leads to mTOR activation (40, 52) and the subsequent activation of p70S6K (47). This latter event has great potential importance for the promotion of muscle growth by the IGF-I/Akt/mTOR pathway, because p70S6k is a potent stimulator of protein synthesis that can be activated by increases in muscle contraction
  Evidence (PMID 20508131; Homo sapiens, HEK-293 cell): The mammalian target of rapamycin complex 1 (mTORC1) integrates mitogen and nutrient signals to control cell proliferation and cell size.

prostaglandin F2alpha (small molecule) up-regulates Proliferation (phenotype) (indirect).
  Evidence (PMID 20219869; Homo sapiens, skeletal muscle): Prostaglandins are able to affect muscle cell proliferation (142), differentiation (96) and fusion (141), and can also modulate muscle fiber growth and the synthesis and degradation of proteins in muscle
  Evidence (PMID 3308494; Homo sapiens, skeletal muscle): The results suggest a role for prostanoids in the regulation of both human myoblast proliferation and differentiation

putrescine (small molecule) up-regulates Proliferation (phenotype) (indirect).
  Evidence (PMID 14617280; Homo sapiens): Cell proliferation is highly dependent on the synthesis of polyamines, which are derived from arginine metabolism

spermidine (small molecule) up-regulates Proliferation (phenotype) (indirect).
  Evidence (PMID 14617280; Homo sapiens): Cell proliferation is highly dependent on the synthesis of polyamines, which are derived from arginine metabolism

spermine (small molecule) up-regulates Proliferation (phenotype) (indirect).
  Evidence (PMID 14617280; Homo sapiens): Cell proliferation is highly dependent on the synthesis of polyamines, which are derived from arginine metabolism

ABTB1 (Ankyrin repeat and BTB/POZ domain-containing protein 1) down-regulates Proliferation (phenotype) (indirect).
  Evidence (PMID 11494141; Homo sapiens): Flow cytometry suggested that over-expression of BPOZ inhibited progression of the cell cycle at the G1/S transition. Anti-sense oligonucleotides for BPOZ or EGR2 effectively inhibited their expression, and cell growth was accelerated.

ASXL1 (Polycomb group protein ASXL1) down-regulates Proliferation (phenotype) (indirect).
  Evidence (PMID 26470845; Mus musculus): Consistently, our results show that ASXL1 mutations are associated with lower expression levels of p15INK4B and a proliferative advantage of hematopoietic progenitors in primary bone marrow cells, and that depletion of ASXL1 in multiple cell lines results in resistance to growth inhibitory signals.

BAD (Bcl2-associated agonist of cell death) down-regulates Proliferation (phenotype) (indirect).
  Evidence (PMID 23725574; Homo sapiens, NCI-H292 cell, NCI-H1299 cell, A-549 cell, NCI-H460 cell, SK-MES-1 cell): Our data suggested that increased expression of BAD enhance apoptosis and has negative influence on cell proliferation and tumor growth in NSCLC. Bad is a new potential target for tumor interventions.

BAP1 (Ubiquitin carboxyl-terminal hydrolase BAP1) down-regulates Proliferation (phenotype) (indirect).
  Evidence (PMID 26416890; Mus musculus): The BAP1/ASXL2 Histone H2A Deubiquitinase Complex Regulates Cell Proliferation and is Disrupted in Cancer.

BCOR (BCL-6 corepressor) down-regulates Proliferation (phenotype) (indirect).
  Evidence (PMID 26847029; Mus musculus, bone marrow cell): Our results strongly suggest that BCOR plays an indispensable role in hematopoiesis by inhibiting myeloid cell proliferation and differentiation and offer a mechanistic explanation for how BCOR regulates gene expression such as Hox genes.

CACNA2D3 (Voltage-dependent calcium channel subunit alpha-2/delta-3) down-regulates Proliferation (phenotype) (indirect).
  Evidence (PMID 31746409; Homo sapiens): Overexpression of CACNA2D3 reduced proliferation and migration, but increased apoptosis and Ca2+ influx in Ishikawa and RL95-2 cells.

CAMTA1 (Calmodulin-binding transcription activator 1) down-regulates Proliferation (phenotype) (indirect).
  Evidence (PMID 21385898; Homo sapiens, SH-EP cell): Our findings define properties of CAMTA1 in growth suppression and neuronal differentiation that support its assignment as a 1p36 tumor suppressor gene in neuroblastoma.

CDKN1B (Cyclin-dependent kinase inhibitor 1B) down-regulates Proliferation (phenotype) (indirect).
  Evidence (PMID 22343731; Homo sapiens, SGC-7901 cell): The results of the MTT assay and growth curves revealed that the cells transfected with pEGFP-p27kip1 had a significant growth inhibition when compared with cells transfected with pEGFP-NC (Fig. 5B and D). These data indicated that overexpression of p27kip1 could arrest cell-cycle progression and decrease proliferation of SGC-7901 cells.

CDKN2A (Cyclin-dependent kinase inhibitor 2A) down-regulates Proliferation (phenotype) (indirect).
  Evidence (PMID 7972006; Homo sapiens, carcinoma cell): Transfection of the p16INK4 cDNA expression vector into carcinoma cells inhibits their colony-forming efficiency and the p16INK4 expressing cells are selected against with continued passage in vitro. These results are consistent with the hypothesis that p16INK4 is a tumor-suppressor protein and that genetic and epigenetic abnormalities in genes controlling the G1 checkpoint can lead to both escape from senescence and cancer formation.

CDKN2B (Cyclin-dependent kinase 4 inhibitor B) down-regulates Proliferation (phenotype) (indirect).
  Evidence (PMID 14681685; Mus musculus, myeloid leukemia cell): The Ink4b gene (Cdkn2b) encodes p15Ink4b, a cyclin-dependent kinase inhibitor. It has been implicated in playing a role in the development of acute myeloid leukemia (AML) in man, since it is hypermethylated with high frequency. We provide evidence that the gene is a tumor suppressor for myeloid leukemia in mice.

EGR2 (E3 SUMO-protein ligase EGR2) down-regulates Proliferation (phenotype) (indirect).
  Evidence (PMID 11494141; Homo sapiens): Flow cytometry suggested that over-expression of BPOZ inhibited progression of the cell cycle at the G1/S transition. Anti-sense oligonucleotides for BPOZ or EGR2 effectively inhibited their expression, and cell growth was accelerated.

FOXO (protein family: FOXO6, FOXO3, FOXO4, FOXO1) down-regulates Proliferation (phenotype) (indirect).
  Evidence (PMID 14976264; Homo sapiens, HEK-293 cell): Sirt1 increased foxo3's ability to induce cell cycle arrest and resistance to oxidative stress

FZD9 (Frizzled-9) down-regulates Proliferation (phenotype) (indirect).
  Evidence (PMID 15705594; Homo sapiens, NCI-H2122 cell): Transfected Wnt-7a and Fzd-9 inhibit proliferation of NSCLC cells.

LRP1B (Low-density lipoprotein receptor-related protein 1B) down-regulates Proliferation (phenotype) (indirect).
  Evidence (PMID 28408316; Homo sapiens, SW-480 cell, SW-620 cell): Forced expression of LRP1B in SW480 and SW620 cells inhibited the growth, migration and anchorage-independent growth of cancer cells.
  Evidence (PMID 27626682; Homo sapiens, Calu-1 cell): Conversely, in Calu-1 cells, which express higher endogenous levels of the receptor, siRNA-mediated LRP1B knockdown significantly enhanced cellular proliferation. Taken together, these findings demonstrate that, consistent with the postulated tumor suppressor function, overexpression of full-length Lrp1b leads to impaired cellular proliferation, while LRP1B knockdown has the opposite effect.

MDGA2 (MAM domain-containing glycosylphosphatidylinositol anchor protein 2) down-regulates Proliferation (phenotype) (indirect).
  Evidence (PMID 26206665; Homo sapiens): MDGA2 acts as a novel tumour suppressor in gastric cancer through inhibiting cell proliferation, suppressing G1–S cell cycle transition and inducing cell apoptosis.

MGLL (Monoglyceride lipase) down-regulates Proliferation (phenotype) (indirect).
  Evidence (PMID 26997225; Homo sapiens): Overexpression of MGLL inhibits proliferation and delays cell cycle progression in QGY-7703 cells. Forced overexpression of MGLL in human HCC cells resulted in marked inhibition in cell proliferation with a significant delay in cell cycle progression [.]

MYCT1 (Myc target protein 1) down-regulates Proliferation (phenotype) (indirect).
  Evidence (PMID 30283340; Homo sapiens, KG-1 cell, HL-60 cell): Overexpression of MYCT1 Inhibits Proliferation and Induces Apoptosis in Human Acute Myeloid Leukemia HL-60 and KG-1a Cells in vitro and in vivo

NODAL (Nodal homolog) down-regulates Proliferation (phenotype) (indirect).
  Evidence (PMID 15531507; Homo sapiens, epithelial ovarian cancer cell; Regulation): Nodal induces apoptosis and inhibits proliferation in human epithelial ovarian cancer cells via activin receptor-like kinase 7.

NR4A3 (Nuclear receptor subfamily 4 group A member 3) down-regulates Proliferation (phenotype) (indirect).
  Evidence (PMID 30455429; Homo sapiens, MDA-MB-231 cell, NCI-H1299 cell): NR4A3 exhibits p53-independent anti-proliferative functions. Ectopic expression of NR4A3 inhibits the growth of MDA-MB-231 and H1299 cancer cell lines.

PER2 (Period circadian protein homolog 2) down-regulates Proliferation (phenotype) (indirect).
  Evidence (PMID 22260161; Homo sapiens): We have previously shown that PER2 is a downstream CCAAT-enhancer-binding protein (C/EBP)-target gene, and its disruption might be involved in the initiation and progression of acute myelogenous leukemia (AML)

PLCG2 (1-phosphatidylinositol 4,5-bisphosphate phosphodiesterase gamma-2) down-regulates Proliferation (phenotype) (indirect).
  Evidence (PMID 29430764; Rattus norvegicus, AS-30D cell): PLCγ2 promotes apoptosis while inhibits proliferation in rat hepatocytes through PKCD/JNK MAPK and PKCD/p38 MAPK signalling

RB1 (Retinoblastoma-associated protein) down-regulates Proliferation (phenotype) (indirect).
  Evidence (PMID 21524151; Homo sapiens): Consistent with this, the magnitude of the response (i.e. the fraction of cells undergoing arrest) appears to diminish the closer the cells are to the time of S-phase entry. The existence of a time gap between full pRb phosphorylation and S-phase entry is also consistent with the notion that E2F, once released from pRb, transcriptionally activates factors needed for S-phase entry, a process which likely requires a significant amount of time.

RBM10 (RNA-binding protein 10) down-regulates Proliferation (phenotype) (indirect).
  Evidence (PMID 30403180; Homo sapiens, U2-OS cell): Osteosarcoma is the most common malignant bone tumor with high incidence in adolescence and poor prognosis. RBM10, a member of RBPs, was reported to be a tumor suppressor in many kinds of cancers. The results showed that U2OS cell growth was significantly inhibited when RBM10 is overexpressed as compared with negative control cells.

SOCS1 (Suppressor of cytokine signaling 1) down-regulates Proliferation (phenotype) (indirect).
  Evidence (PMID 24890514; Homo sapiens): Socs1 associates with CSF-1R pTyr-697 and pTyr721 binding sites to inhibit proliferation by an unknown mechanism

STAT1 (Signal transducer and activator of transcription 1-alpha/beta) down-regulates Proliferation (phenotype) (indirect).
  Evidence (PMID 21433395; Homo sapiens): The signal transducer and activator of transcription (STAT) family of transcription factors transduce signals from a variety of extracellular stimuli, and are important mediators of inflammation, cell survival, differentiation, and proliferation. STATs are activated in response to growth factors, cytokines, and G-CSF binding to cell surface receptor tyrosine kinases. Although structurally similar, the seven STAT family members possess diverse biological roles. For example, STAT1 activation is pro-inflammatory and anti-proliferative, while STAT3 activation is anti-inflammatory and pro-apoptotic.

SWI/SNF complex (complex: ARID1A, ACTL6A, SMARCA4, SMARCB1, ARID2, ARID1B, SMARCC2, SMARCC1, SMARCE1, SMARCD1) down-regulates Proliferation (phenotype) (indirect).
  Evidence (PMID 12226744; Homo sapiens, G-401 cell): The hSNF5/INI1 gene encodes a member of the SWI/SNF chromatin remodelling complexes.Here, we show that the ectopic expression of wild-type hSNF5/INI1, but not that of truncated versions, leads to a cell cycle arrest by inhibiting the entry into S phase of MRT cells.

TET2 (Methylcytosine dioxygenase TET2) down-regulates Proliferation (phenotype) (indirect).
  Evidence (PMID 25601757; Homo sapiens, HL-60 cell): Cell proliferation was stimulated by the knockdown of either TET2 or WT1 gene in KG-1 cells, but not additively by the co-depletion of both genes. Collectively, these results suggest that TET2 and WT1 function in the same pathway to inhibit leukemia cell proliferation and colony formation.

TP53 (Cellular tumor antigen p53) down-regulates Proliferation (phenotype) (indirect).
  Evidence (PMID 7667317; Homo sapiens, fibroblast): P53 controls both the G2/M and the G1 cell cycle checkpoints and mediates reversible growth arrest in human fibroblasts

UBIAD1 (UbiA prenyltransferase domain-containing protein 1) down-regulates Proliferation (phenotype) (indirect).
  Evidence (PMID 30518913; Homo sapiens, urinary bladder cancer cell): This study show that UBIAD1 interacts with H-Ras, retains H-Ras in the Golgi apparatus, prevents H-Ras trafficking from the Golgi apparatus to the plasma membrane, blocks the aberrant activation of Ras/MAPK signaling, and inhibits the proliferation of bladder cancer cells.

WNT7A (Protein Wnt-7a) down-regulates Proliferation (phenotype) (indirect).
  Evidence (PMID 15705594; Homo sapiens, NCI-H2122 cell): Transfected Wnt-7a and Fzd-9 inhibit proliferation of NSCLC cells.
  Evidence (PMID 31886205; Homo sapiens, HEP-3B cell): These results suggest that Wnt7a represses growth of liver cancer Hep3B cells.

WT1 (Wilms tumor protein) down-regulates Proliferation (phenotype) (indirect).
  Evidence (PMID 25601757; Homo sapiens, HL-60 cell): Cell proliferation was stimulated by the knockdown of either TET2 or WT1 gene in KG-1 cells, but not additively by the co-depletion of both genes. Collectively, these results suggest that TET2 and WT1 function in the same pathway to inhibit leukemia cell proliferation and colony formation.

ZBTB16 (Zinc finger and BTB domain-containing protein 16) down-regulates Proliferation (phenotype) (indirect).
  Evidence (PMID 9710637; Mus musculus, 32D cell): PLZF expression in 32DG/GM cells is associated with growth suppression and G1 arrest.

miR-495 (microRNA) down-regulates Proliferation (phenotype).
  Evidence (PMID 19219026; Homo sapiens): Here we report that the c-Myc (hereafter referred to as Myc) oncogenic transcription factor, which is known to regulate microRNAs and stimulate cell proliferation, transcriptionally represses miR-23a and miR-23b, resulting in greater expression of their target protein, mitochondrial glutaminase, in human P-493 B lymphoma cells and PC3 prostate cancer cells.

verteporfin (chemical) down-regulates Proliferation (phenotype) (indirect).
  Evidence (PMID 27073720; Homo sapiens, KLE cell): Verteporfin inhibits cell proliferation